Regulator: AE/b7 integrin
Type: complex
Organism: Homo sapiens
Identifier: SIGNOR-C186
Members: ITGB7, ITGAE

Targets:
AE/b7 integrin (complex) up-regulates Cell_adhesion (phenotype) (indirect). PMID 25388208
AE/b7 integrin (complex) up-regulates the activity of PTK2 (indirect). PMID 15688067